Glycan: I3(NeuAc)2-Lac-Cer
KEGG glycan G02875
Also called: (Gal)1 (Glc)1 (Neu5Ac)2 (Cer)1

Properties
- Mass: 906.8 (Cer)
- Composition: (Gal)1 (Glc)1 (Neu5Ac)2 (Cer)1

Cross-references
- CCSD
- GlyTouCan: G80544IB
- JCGGDB: JCGG-STR027204
